A lipid-related gene of Homo sapiens (LIPID MAPS Proteome Database).

EC Number: 3.6.3.1
Summary: The protein encoded by this gene belongs to the family of P-type cation transport ATPases, and to the subfamily of aminophospholipid-transporting ATPases. The aminophospholipid translocases transport phosphatidylserine and phosphatidylethanolamine from one side of a bilayer to another. This gene is maternally expressed. It maps within the most common interval of deletion responsible for Angelman syndrome, also known as 'happy puppet syndrome'. [provided by RefSeq, Jul 2008]
Catalytic Activity: ATP + H(2)O + phospholipid(Side 1) = ADP + phosphate + phospholipid(Side 2).
Disease: Angelman syndrome (AS) [MIM
Function: Catalytic component of a P4-ATPase flippase complex which catalyzes the hydrolysis of ATP coupled to the transport of aminophospholipids from the outer to the inner leaflet of various membranes and ensures the maintenance of asymmetric distribution of phospholipids. Phospholipid translocation seems also to be implicated in vesicle formation and in uptake of lipid signaling molecules (Probable).
Similarity: Belongs to the cation transport ATPase (P-type) (TC 3.A.3) family. Type IV subfamily.
Subcellular Location: Cell membrane ; Multi-pass membrane protein . Endoplasmic reticulum membrane . Note=Exit from the endoplasmic reticulum requires the presence of TMEM30A, but not that of TMEM30B.
Subunit: Component of a P4-ATPase flippase complex which consists of a catalytic alpha subunit and an accessory beta subunit.
Tissue Specificity: Widely expressed, with highest levels in kidney, followed by lung, brain, prostate, testis, ovary and small intestine.
Reactome pathways: Ion channel transport; Ion transport by P-type ATPases; Transmembrane transport of small molecules
GO function: ATP binding (IEA); cation-transporting ATPase activity (IEA); magnesium ion binding (IEA); phospholipid-translocating ATPase activity (NAS)
GO process: ion transmembrane transport (TAS); phospholipid translocation (NAS); regulation of cell shape (NAS); transmembrane transport (TAS)
GO component: endoplasmic reticulum (IDA); integral component of membrane (NAS); plasma membrane (TAS)
Domains: ATPase_P-typ_transduc_dom_A; Cation_transp_P_typ_ATPase; HAD-like domain; P-type ATPase, cytoplasmic domain N; P-type ATPase, phosphorylation site; P-type ATPase, subfamily IV

Name of this entry: ATP10A, ATPase, class V, type 10A (Homo sapiens).